celastrol
Xenopus laevis, Comparative Toxicogenomics Database, MeSH C050414

Celastrol results in increased expression of protein:
- HMOX1 (PMID 25064141)
